Reaction: Starch (MNXM725910) = 1,4-alpha-D-Glucan (MNXM727753)
Not balanced or not checked.
Compounds:
- Starch (MNXM725910; keggG:G10545), C6H11O6*, charge 0, SMILES [*]O[C@H]1[C@H](O)[C@@H](O)C(O)O[C@@H]1CO
- 1,4-alpha-D-Glucan (MNXM727753; keggG:G10495)

The same reaction in each source database:
- KEGG: 1,4-alpha-D-Glucan <=> Starch

Names: 1,4-alpha-glucan branching enzyme
EC numbers: 2.4.1.18 (1,4-alpha-glucan branching enzyme)
Source identifiers: KEGG R06186
MetaNetX MNXR147515
